Pathway figure: The allantoin degradation pathway—an adaptation to growth under oxygen-limiting conditions in Saccharomyces cerevisiae
Paper: Operons. Anne E. Osbourn, et al. Cell Mol Life Sci. 2009 Dec;66(23):3755-3775. PMC2776167, F4
Text mining of the figure suggests these Homo sapiens genes: EPB41L3, XDH

Caption: The allantoin degradation pathway—an adaptation to growth under oxygen-limiting conditions in Saccharomyces cerevisiae. In the classical purine degradation pathway, xanthine is converted to urate and then to allantoin, in two successive oxidation steps catalyzed by the peroxisomal enzymes xanthine dehydrogenase (XDH) and urate oxidase (UOX). XDH genes are present in filamentous fungi but not in yeasts. To use purine derivatives as a nitrogen source yeasts must therefore import urate, allantoin or allantoate from outside the cell. Yeasts that lack the DAL cluster (e.g., Kluyveromyces lactis, Saccharomyces kluyveri, and Zygosaccharomyces rouxii) are all able to grow on urate as a sole nitrogen source, presumably using urate permease (UAP) to import it, UOX to oxidize it and the DAL pathway enzymes to break it down to urea. In contrast, S. cerevisiae and Saccharomyces castelli have lost the ability to use urate, have no UOX or UAP genes, and instead import allantoin. The allantoin permease gene DAL4 is a duplicate of the uracil permease gene FUR4. The Dal4 and Fur4 proteins are members of a purine-related transporter family. The subsequent degradation steps involve the same DAL pathway genes in all yeasts, but in S. cerevisiae and S. castelli the genes have been organized into a cluster and the malate synthase gene MLS1 has been duplicated to produce DAL7. MLS1 and DAL7 both encode malate synthase but they are regulated differently. The glyoxylate cycle gene MLS1 is glucose repressed, whereas DAL7 is nitrogen-repressed. The reaction catalyzed by UOX requires molecular oxygen as a substrate and takes place in the peroxisome. Biochemical reorganization of the purine degradation pathway to enable import of allantoin instead of urate eliminates the oxygen-requiring step mediated by UOX and coincided with the formation of the DAL gene cluster. This biochemical reorganization may have been driven by selection for ability to grow under conditions of oxygen limitation. Reproduced from []
